probable transcriptional regulator (PA0475)

Organism: Pseudomonas aeruginosa PAO1
Location: Cytoplasmic
Specific function: DNA binding

Gene Ontology
Function: DNA binding